Functional roles, each with the reactions it catalyses.

Tagatose 1,6-bisphosphate aldolase (EC 4.1.2.40)
  rxn00787: D-Tagatose 1,6-biphosphate <=> Glycerone-phosphate + Glyceraldehyde3-phosphate
Phosphocarrier protein of PTS system
  rxn02005: Phosphoenolpyruvate [inside] + TRHL [outside] => Pyruvate [inside] + Trehalose 6-phosphate [inside]
  rxn05226: D-Glucose [outside] + Phosphoenolpyruvate [inside] => Pyruvate [inside] + D-glucose-6-phosphate [inside]
  rxn05485: Phosphoenolpyruvate [inside] + N-Acetyl-D-glucosamine [outside] <=> Pyruvate [inside] + N-Acetyl-D-glucosamine 6-phosphate [inside]
  rxn05501: Phosphoenolpyruvate [inside] + Ursin [outside] => Pyruvate [inside] + Arbutin-6P [inside]
  rxn05560: Phosphoenolpyruvate [inside] + D-Fructose [outside] => Pyruvate [inside] + D-fructose-1-phosphate [inside]
  rxn05567: Phosphoenolpyruvate [inside] + Dulcose [outside] <=> Pyruvate [inside] + Galactitol 1-phosphate [inside]
  rxn05569: Phosphoenolpyruvate [inside] + GLUM [outside] <=> Pyruvate [inside] + D-Glucosamine phosphate [inside]
  rxn05607: Phosphoenolpyruvate [inside] + Maltose [outside] => Pyruvate [inside] + maltose-6-phosphate [inside]
  rxn05610: Phosphoenolpyruvate [inside] + D-Mannose [outside] => Pyruvate [inside] + D-mannose-6-phosphate [inside]
  rxn05617: Phosphoenolpyruvate [inside] + D-Mannitol [outside] => Pyruvate [inside] + D-mannitol, 1-(dihydrogenphosphate) [inside]
  rxn05647: Phosphoenolpyruvate [inside] + Salicin [outside] => Pyruvate [inside] + Salicin-6P [inside]
  rxn05655: Phosphoenolpyruvate [inside] + Sucrose [outside] <=> Pyruvate [inside] + 6-Phosphosucrose [inside]
  rxn10184: Phosphoenolpyruvate [inside] + Sorbitol [outside] => Pyruvate [inside] + D-glucitol 6-phosphate [inside]
Phosphoenolpyruvate-protein phosphotransferase of PTS system (EC 2.7.3.9)
  rxn02005: Phosphoenolpyruvate [inside] + TRHL [outside] => Pyruvate [inside] + Trehalose 6-phosphate [inside]
  rxn05226: D-Glucose [outside] + Phosphoenolpyruvate [inside] => Pyruvate [inside] + D-glucose-6-phosphate [inside]
  rxn05485: Phosphoenolpyruvate [inside] + N-Acetyl-D-glucosamine [outside] <=> Pyruvate [inside] + N-Acetyl-D-glucosamine 6-phosphate [inside]
  rxn05501: Phosphoenolpyruvate [inside] + Ursin [outside] => Pyruvate [inside] + Arbutin-6P [inside]
  rxn05560: Phosphoenolpyruvate [inside] + D-Fructose [outside] => Pyruvate [inside] + D-fructose-1-phosphate [inside]
  rxn05567: Phosphoenolpyruvate [inside] + Dulcose [outside] <=> Pyruvate [inside] + Galactitol 1-phosphate [inside]
  rxn05569: Phosphoenolpyruvate [inside] + GLUM [outside] <=> Pyruvate [inside] + D-Glucosamine phosphate [inside]
  rxn05607: Phosphoenolpyruvate [inside] + Maltose [outside] => Pyruvate [inside] + maltose-6-phosphate [inside]
  rxn05610: Phosphoenolpyruvate [inside] + D-Mannose [outside] => Pyruvate [inside] + D-mannose-6-phosphate [inside]
  rxn05617: Phosphoenolpyruvate [inside] + D-Mannitol [outside] => Pyruvate [inside] + D-mannitol, 1-(dihydrogenphosphate) [inside]
  rxn05647: Phosphoenolpyruvate [inside] + Salicin [outside] => Pyruvate [inside] + Salicin-6P [inside]
  rxn05655: Phosphoenolpyruvate [inside] + Sucrose [outside] <=> Pyruvate [inside] + 6-Phosphosucrose [inside]
  rxn10184: Phosphoenolpyruvate [inside] + Sorbitol [outside] => Pyruvate [inside] + D-glucitol 6-phosphate [inside]

The SEED subsystem above is Galactose-inducible PTS.
Class: Membrane Transport > Sugar Phosphotransferase Systems, PTS